papla-GEM: Tryptophan metabolism
Organism: Papiliotrema laurentii
24 reactions and 23 genes.

- 2 acetyl-CoA => acetoacetyl-CoA + coenzyme A in the cytoplasm. acetyl-CoA C-acetyltransferase (EC 2.3.1.9), encoded by PAPLA_00899 or PAPLA_01492 or PAPLA_01644. Rhea 21036; KEGG R00238; MetaNetX MNXR95194.
- 2 acetyl-CoA => acetoacetyl-CoA + coenzyme A in the mitochondrion. acetyl-CoA C-acetyltransferase (EC 2.3.1.9), encoded by PAPLA_00899 or PAPLA_01492 or PAPLA_01644. Rhea 21036; KEGG R00238; MetaNetX MNXR95194.
- acetaldehyde + H2O + NAD => acetate + 2 H+ + NADH in the mitochondrion. aldehyde dehydrogenase (acetylaldehyde, NAD) (EC 1.2.1.5), encoded by PAPLA_00036 or PAPLA_01760 or PAPLA_02435 or PAPLA_03515 or PAPLA_04152 or PAPLA_04722 or PAPLA_05667. Rhea 25294; KEGG R00710; MetaNetX MNXR95749.
- acetaldehyde + H2O + NADP(+) => acetate + 2 H+ + NADPH in the mitochondrion. aldehyde dehydrogenase (acetylaldehyde, NADP) (EC 1.2.1.5), encoded by PAPLA_00036 or PAPLA_01760 or PAPLA_02435 or PAPLA_03515 or PAPLA_04152 or PAPLA_04722 or PAPLA_05667. Rhea 25298; KEGG R00711; MetaNetX MNXR95750.
- H2O + indol-3-ylacetaldehyde + NAD => 2 H+ + indole-3-acetate + NADH in the mitochondrion. aldehyde dehydrogenase (indole-3-acetaldehyde, NAD) (EC 1.2.1.5), encoded by PAPLA_00036 or PAPLA_01760 or PAPLA_02435 or PAPLA_03515 or PAPLA_04152 or PAPLA_04722 or PAPLA_05667. Rhea 30867; KEGG R02678; MetaNetX MNXR95744.
- H2O + indol-3-ylacetaldehyde + NADP(+) => 2 H+ + indole-3-acetate + NADPH in the mitochondrion. aldehyde dehydrogenase (indole-3-acetaldehyde, NADP) (EC 1.2.1.5), encoded by PAPLA_00036 or PAPLA_01760 or PAPLA_02435 or PAPLA_03515 or PAPLA_04152 or PAPLA_04722 or PAPLA_05667. MetaNetX MNXR95746.
- 4-aminobutanal + H2O + NAD => gamma-aminobutyrate + 2 H+ + NADH in the mitochondrion. Aminobutyraldehyde dehydrogenase (EC 1.2.1.5), encoded by PAPLA_00036 or PAPLA_01760 or PAPLA_02435 or PAPLA_03515 or PAPLA_04152 or PAPLA_04722 or PAPLA_05667. Rhea 19105; KEGG R02549; MetaNetX MNXR95191.
- 2 hydrogen peroxide => 2 H2O + oxygen in the cytoplasm. catalase (EC 1.11.1.6), encoded by PAPLA_01929 or PAPLA_03509. Rhea 20309; KEGG R00009; MetaNetX MNXR96455.
- 2 hydrogen peroxide => 2 H2O + oxygen in the peroxisome. catalase (EC 1.11.1.6), encoded by PAPLA_01929 or PAPLA_03509 or PAPLA_04772. Rhea 20309; KEGG R00009; MetaNetX MNXR96455.
- H2O + L-kynurenine => anthranilate + H+ + L-alanine in the cytoplasm. kynureninase (EC 3.7.1.3), encoded by PAPLA_02789. Rhea 16813; KEGG R00987; MetaNetX MNXR100946.
- L-kynurenine + pyruvate <=> L-alanine + kynurenic acid in the cytoplasm. kynurenine aminotransferase (EC 2.6.1.7), encoded by PAPLA_04670. MetaNetX MNXR132503.
- H+ + L-kynurenine + NADPH + oxygen => 3-hydroxy-L-kynurenine + H2O + NADP(+) in the cytoplasm. kynurenine 3-monooxygenase (EC 1.14.13.9), encoded by PAPLA_02813. Rhea 20545; KEGG R01960; MetaNetX MNXR100947.
- 3-hydroxy-L-kynurenine + H2O => 3-hydroxyanthranilate + L-alanine in the cytoplasm. 3-hydroxy-L-kynurenine hydrolase (EC 3.7.1.3), encoded by PAPLA_02789. Rhea 25143; KEGG R02668; MetaNetX MNXR100656.
- 3-hydroxyanthranilate + oxygen => 2-amino-3-carboxymuconate-6-semialdehyde + H+ in the cytoplasm. 3-hydroxyanthranilate 3,4-dioxygenase (EC 1.13.11.6), encoded by PAPLA_04090. Rhea 17953; KEGG R02665; MetaNetX MNXR94889;MNXR114913.
- acetaldehyde + H2O + NADP(+) => acetate + 2 H+ + NADPH in the cytoplasm. aldehyde dehydrogenase (acetaldehyde, NADP) (EC 1.2.1.4), encoded by PAPLA_01760 or PAPLA_02435 or PAPLA_03515 or PAPLA_04152 or PAPLA_04722 or PAPLA_05667. Rhea 25298; KEGG R00711; MetaNetX MNXR95750.
- H2O + indol-3-ylacetaldehyde + NADP(+) => 2 H+ + indole-3-acetate + NADPH in the cytoplasm. aldehyde dehydrogenase (indole-3-acetaldehyde, NADP) (EC 1.2.1.4), encoded by PAPLA_01760 or PAPLA_02435 or PAPLA_03515 or PAPLA_04152 or PAPLA_04722 or PAPLA_05667. MetaNetX MNXR95746.
- L-tryptophan + oxygen => N-formyl-L-kynurenine in the cytoplasm. L-tryptophan:oxygen 2,3-oxidoreductase (decyclizing) (EC 1.13.11.52), encoded by PAPLA_05549. Rhea 24536; KEGG R00678; MetaNetX MNXR104944;MNXR140843.
- 2-oxoadipic acid + L-glutamate <=> 2-oxoglutarate + L-2-aminoadipate in the cytoplasm. 2-aminoadipate transaminase (EC 2.6.1.39, 2.6.1.57, 2.6.1.7), encoded by PAPLA_04670. Rhea 12601; KEGG R01939; MetaNetX MNXR95160.
- 2-oxoglutarate + L-phenylalanine <=> keto-phenylpyruvate + L-glutamate in the cytoplasm. phenylalanine transaminase (EC 2.6.1.39, 2.6.1.57), encoded by PAPLA_03757. Rhea 25152; MetaNetX MNXR126234.
- 3-(4-hydroxyphenyl)pyruvate + L-glutamate <=> 2-oxoglutarate + L-tyrosine in the cytoplasm. tyrosine transaminase (EC 2.6.1.39, 2.6.1.57), encoded by PAPLA_03757. Rhea 15093; KEGG R00734; MetaNetX MNXR105000.
- 2-oxoglutarate + L-tryptophan => indole-3-pyruvate + L-glutamate in the cytoplasm. tryptophan transaminase (EC 2.6.1.39, 2.6.1.57), encoded by PAPLA_03757. Rhea 14093; KEGG R00684; MetaNetX MNXR104947.
- dihydrolipoamide + NAD => H+ + lipoamide + NADH in the mitochondrion. glycine-cleavage complex (lipoamide) (EC 1.2.4.2, 1.4.4.2, 1.8.1.4, 2.1.2.10, 2.3.1.61), encoded by (PAPLA_03685 and PAPLA_02484 and PAPLA_01932) or PAPLA_03721 or (PAPLA_03685 and PAPLA_02484 and PAPLA_01932) or PAPLA_03721 or PAPLA_01932 or PAPLA_03721. Rhea 33059; KEGG R01698; MetaNetX MNXR100066.
- 2-oxoglutarate + H+ + lipoamide => carbon dioxide + S(8)-succinyldihydrolipoamide in the mitochondrion. oxoglutarate dehydrogenase (lipoamide) (EC 1.2.4.2, 1.8.1.4, 2.3.1.61), encoded by (PAPLA_03685 and PAPLA_02484 and PAPLA_01932) or PAPLA_03721. MetaNetX MNXR95657.
- coenzyme A + S(8)-succinyldihydrolipoamide => dihydrolipoamide + succinyl-CoA in the mitochondrion. oxoglutarate dehydrogenase (dihydrolipoamide S-succinyltransferase) (EC 1.2.4.2, 1.8.1.4, 2.3.1.61), encoded by (PAPLA_03685 and PAPLA_02484 and PAPLA_01932) or PAPLA_03721. MetaNetX MNXR95656.

Genes: PAPLA_04670, PAPLA_02789, PAPLA_04090, PAPLA_00899, PAPLA_01492, PAPLA_01644, PAPLA_01760, PAPLA_02435, PAPLA_03515, PAPLA_04152, PAPLA_04722, PAPLA_05667, PAPLA_00036, PAPLA_01929, PAPLA_03509, PAPLA_04772, PAPLA_03685, PAPLA_02484, PAPLA_01932, PAPLA_03721, PAPLA_02813, PAPLA_05549, PAPLA_03757